Organism: Homo sapiens
Category: Drug Action

## Compounds and other labels in the diagram
Clomifene

Pathway: Clomifene Drug Metabolism Action Pathway (PW144985)